# HCFC1 (host cell factor C1)

Organism: Homo sapiens
Source: CollecTRI
Content: signed transcription factor to target gene interactions collected from curated and text-mined resources

Activated targets (7):
- CDK1 (cyclin dependent kinase 1): GOA; PMID 23629655
- CDC6 (cell division cycle 6): GOA; PMID 23629655
- COX7C (cytochrome c oxidase subunit 7C): NTNU curated (sign from the factor's usual mode); PMID 20805357
- CCNA2 (cyclin A2): GOA; PMID 23629655
- E2F1 (E2F transcription factor 1): GOA, TRRUST; PMID 17612494, 19763085, 23629655
- MMACHC (metabolism of cobalamin associated C): TRRUST (sign from the factor's usual mode); PMID 24011988
- PDX1 (pancreatic and duodenal homeobox 1): GOA; PMID 24250814

Repressed targets (1):
- E2F4 (E2F transcription factor 4): TRRUST; PMID 17612494
